SCUBE1 (Homo sapiens): relations recorded in Comparative Toxicogenomics Database

SCUBE1 is affected by 4,4'-sulfonyldiphenol [PMID 31601247]; Aflatoxin B2 alpha [PMID 30157460]; aflatoxin B1 [PMID 30157460]; benzo[a]pyrene [PMID 27901495, 30157460]; benzo[e]pyrene [PMID 30157460]; bisphenol A [PMID 31601247]; dioxygen [PMID 26516004]; lucanthone [PMID 21148553]; methapyrilene [PMID 30157460]; ozone [PMID 23033980]; silicon dioxide [PMID 34973136]; sodium arsenite [PMID 28589171]; triclosan [PMID 30510588]; tris(2-butoxyethyl) phosphate [PMID 29024780]; valproic acid [PMID 29154799].